# DCK (deoxycytidine kinase)

Organism: Homo sapiens
Source: PhosphoSitePlus regulatory sites

Modified sites with a known effect (4):
- T3 phosphorylation: _____MAtPPKRSCP | function: protein stabilization; phosphorylation | PMID 20544527
- S11 phosphorylation: PPKRSCPsFSASSEG | function: phosphorylation | note: regulates phosphorylation of S74 | PMID 20544527
- S15 phosphorylation: SCPSFSAsSEGTRIK | function: phosphorylation | note: regulates phosphorylation of S74 | PMID 20544527
- S74 phosphorylation: EFEELTMsQKNGGNV | domain dNK | function: activity, induced; molecular association, regulation; protein conformation; enzymatic activity, induced | process: cell cycle regulation; DNA repair, induced; autophagy, induced; apoptosis, inhibited; signaling pathway regulation | protein binding: CDK1 (induced) | note: IR induced autophagy | PMID 16361699; 17065079; 18258203; 20544527; 20637175; 21351740; 22490700; 22850745; 24462681; 25101980; 27879648; 29393406

Protein type: EC 2.7.1.74; Kinase, other; Nucleotide Metabolism - purine; Nucleotide Metabolism - pyrimidine
UniProt: P27707
